Relations of Homo sapiens UGCG in NCI Pathway Interaction Database, through Pathway Commons
These relations were computed from reaction records, so a cited paper may support only one of the underlying steps.

UGCG catalyses a step that follows the step catalysed by EGF [PMID 1313189, 7523573, 10200443, 10395296, 11031259, 11777929 and 6 more]; SMPD2 [PMID 1313189, 7523573, 10200443, 11031259, 11777929, 15271800 and 1 more]; SMPD3 [PMID 10395296, 12154098, 12566438, 12866359, 15051724, 15271800].